Relations of Homo sapiens 3-oxooctadecanoyl-CoA in Recon X, through Pathway Commons
The pairs below are inferred automatically from reactions and complexes. Any citations are for those, not for the pair itself.

3-oxooctadecanoyl-CoA is produced from 3-hydroxyoctadecanoyl-CoA [PMID 10479480]; malonyl-CoA(5-) [PMID 10479480]; palmitoyl-CoA(4-) [PMID 10479480].
3-oxooctadecanoyl-CoA is used to produce 3-hydroxyoctadecanoyl-CoA [PMID 10479480]; acetyl-CoA(4-) [PMID 1679347]; palmitoyl-CoA(4-) [PMID 1679347].
3-oxooctadecanoyl-CoA reacts with coenzyme A(4-) [PMID 1679347].